Bromocriptine
Canis lupus familiaris, Comparative Toxicogenomics Database, MeSH D001971

Effects on cell and tissue processes:
- Bromocriptine results in decreased regulation of blood pressure, in Cardiovascular System (PMID 3304729)
